# hsa-miR-1263

Organism: Homo sapiens
Source: miRTarBase
Content: experimentally tested microRNA to target interactions; genes are those of the organism named

Weak evidence from HITS-CLIP, PMID 23313552 (1):
- NR3C1 (nuclear receptor subfamily 3 group C member 1)

Weak evidence from HITS-CLIP, PMID 23824327 (3):
- SOD2 (superoxide dismutase 2)
- DICER1 (dicer 1, ribonuclease III)
- STXBP5L (syntaxin binding protein 5L)

Weak evidence from PAR-CLIP, PMID 20371350 (2):
PPIC, PRRC2C

Weak evidence from PAR-CLIP, PMID 21572407 (4):
ANKS1A, CD46, CREBZF, WDR26

Weak evidence from PAR-CLIP, PMID 22012620 (2):
- MRS2 (magnesium transporter MRS2)
- CCND2 (cyclin D2)

Weak evidence from PAR-CLIP, PMID 22100165 (1):
RABGEF1

Weak evidence from PAR-CLIP, PMID 23446348 (2):
YRDC, EMP1

Weak evidence from PAR-CLIP, PMID 23592263 (1):
- THRA (thyroid hormone receptor alpha)

Weak evidence from PAR-CLIP, PMID 24398324 (1):
DENND4C

Weak evidence from PAR-CLIP, PMID 26701625 (1):
- GIPC1 (GIPC PDZ domain containing family member 1)

Weak evidence from PAR-CLIP, PMID 27292025 (1):
REEP4
